ACVR1/L1 (Activin A receptors)
Signalling relations curated in SPIKE. Organism: Homo sapiens.
Activins signal through a heteromeric complex of receptor serine kinases which include at least two type I ( I and IB) and two type II (II and IIB) receptors. These receptors are all transmembrane proteins, composed of a ligand-binding extracellular domain with cysteine-rich region, a transmembrane domain, and a cytoplasmic domain with predicted serine/threonine specificity. Type I receptors are essential for signaling; and type II receptors are required for binding ligands and for expression of type I receptors. Type I and II receptors form a stable complex after ligand binding, resulting in phosphorylation of type I receptors by type II receptors. This gene encodes activin A type I receptor which signals a particular transcriptional response in concert with activin type II receptors.

Family with members: ACVR1, ACVRL1